phenylpropanoid biosynthesis

Organism: Arabidopsis thaliana
Source: AraCyc 15.0

Reactions in order:
1. 4-coumarate + coenzyme A + ATP => 4-coumaroyl-CoA + AMP + diphosphate (EC 6.2.1.12; 4-COUMARATE--COA-LIGASE-RXN)
   enzyme: 4-coumarate-CoA ligase, encoded by AT1G21530.2, AT1G75960.1, AT1G76290.1, AT1G77240.1, AT2G17650.1, AT5G16340.1, AT5G16370.1, AT1G21540.1; evidence: computational
   enzyme: 4-coumarate-CoA ligase, encoded by 4CL2 (AT3G21240.1); evidence: experimental, PMID 23644174, 10417722
   enzyme: 4-coumarate-CoA ligase, encoded by 4CL3 (AT1G65060.1); evidence: experimental, PMID 10417722
   enzyme: 4-coumarate-CoA ligase, encoded by 4CL1 (AT1G51680.1); evidence: experimental, PMID 10417722. Note: 4-coumarate coenzyme A ligase is encoded by a gene family of three members, 4cl1, 4cl2 and 4cl3. The 4CL1, 4CL2 and 4CL3 proteins have different substrate specificities. 4CL1 has higher substrate specificity for 4-coumarate and caffeate than ferulate. 4CL2 has higher specificity for caffeate than coumarate, and ferulate is not a substrate of 4CL2. 4CL3 has higher specificity for 4-coumarate than caffeate and ferulate.
   enzyme: 4-coumarate coenzyme A ligase, encoded by 4CL1 (AT1G51680.1); Km 4-coumarate 28.7 µM; evidence: experimental, PMID 10417722, 23644174
   enzyme: 4-coumarate coenzyme A ligase, encoded by 4CL5 (AT3G21230.1); Km 4-coumarate 432 µM; evidence: experimental, PMID 14769935, 11856365, 14729911, 16099486. Note: A fourth member of the small gene family encoding the 4-coumarate: CoA ligase (AtCL5) in Arabaidopsis thaliana has been identified and characterized. The enzyme was recombinant expressed in E. coli and its molecular function, the activation of hydroxycinnamic acids to form the corresponding CoA esters verified. In sharp contrast to the three other isozymes encoding for 4CL this enzyme expressed its highest affinity towards sinapate [PMID 14769935], a property which is only shared with one other 4CL isolated from Glycine max [PMID 11856365]. The substrate specificity of the enzyme has been discussed with regard to processes of sinapate activation outside lignin biosynthesis since it has been shown that the formation of the monolignol sinapyl alcohol occurs via a different biosynthetic route [PMID 14729911]. Six other members of this family (At4CL4, At4CL6-10) were unable to convert any of the substrates into the corresponding CoA ester [PMID 16099486].
2. L-quinate + 4-coumaroyl-CoA => trans-5-O-(4-coumaroyl)-D-quinate + coenzyme A (EC 2.3.1.133; RXN-2601)
   enzyme: shikimate O-hydroxycinnamoyltransferase, encoded by AT2G39980.1, AT5G01210.1, AT5G07870.1, AT5G07850.1; evidence: computational
   enzyme: 4-coumaroyl-CoA:quinate O-(hydroxycinnamoyl)transferase, encoded by AT5G48930.1; evidence: experimental, PMID 12381722, 15161961, 14503002. Note: The gene of Arabidopsis (At5g48930) has been shown to encode the hydroxycinnamoyl-Coenzyme A shikimate/quinate hydroxycinnamoyltransferase (HCT) both synthesizing and catabolizing the hydroxycinnamoylesters (coumaroyl/caffeoyl shikimate and quinate) involved in the phenylpropanoid pathway [PMID 12381722]. The function of the Arabidopsis gene was characterized by the observed effects of HCT gene repression by RNA silencing. The resulting plants show a dwarf phenotype and sterility. The silencing of HCT leads to altered soluble phenylpropanoid production, lignin content and composition (increased H units versus S units) with a favored production of guaiacyl lignin. That could be demonstrated in silencing the corresponding gene in Nicotiana benthamiana since the dwarf phenotype and sterility of Arabidopsis did not allow to gather enough tissue for in-depth investigation of the lignin polymer [PMID 15161961].
3. H+ + trans-5-O-(4-coumaroyl)-D-quinate + oxygen + NADPH => trans-5-O-caffeoyl-D-quinate + H2O + NADP+ (EC 1.14.13.36; 1.14.13.36-RXN)
   enzyme: 5-O-(4-coumaroyl)-D-quinate 3'-monooxygenase, encoded by AT5G09970.1; evidence: computational
   enzyme: p-coumaroyl shikimate/quinate 3'-hydroxylase, encoded by REF8 (AT2G40890.1); Km trans-5-O-(4-coumaroyl)-D-quinate 18 µM; located in endoplasmic reticulum; evidence: experimental, PMID 11429408
   enzyme: AT2G40890.1, encoded by REF8 (AT2G40890.1); located in endoplasmic reticulum; evidence: computational
4. trans-5-O-caffeoyl-D-quinate + coenzyme A <=> trans-caffeoyl-CoA + L-quinate (EC 2.3.1; RXN-2622)
   enzyme: AT4G13840.1, encoded by AT4G13840.1; evidence: computational
   enzyme: caffeoyl-CoA:quinate O-(hydroxycinnamoyl)transferase, encoded by AT5G48930.1; evidence: experimental, PMID 12381722, 15161961, 14503002. Note: The gene of Arabidopsis (At5g48930) has been shown to encode the hydroxycinnamoyl-Coenzyme A shikimate/quinate hydroxycinnamoyltransferase (HCT) both synthesizing and catabolizing the hydroxycinnamoylesters (coumaroyl/caffeoyl shikimate and quinate) involved in the phenylpropanoid pathway [PMID 12381722]. The function of the Arabidopsis gene was characterized by the observed effects of HCT gene repression by RNA silencing. The resulting plants show a dwarf phenotype and sterility. The silencing of HCT leads to altered soluble phenylpropanoid production, lignin content and composition (increased H units versus S units) with a favored production of guaiacyl lignin. That could be demonstrated in silencing the corresponding gene in Nicotiana benthamiana since the dwarf phenotype and sterility of Arabidopsis did not allow to gather enough tissue for in-depth investigation of the lignin polymer [PMID 15161961].
   enzyme: transferase, encoded by AT5G07870.1, AT5G01210.1, AT2G39980.1, AT5G07850.1; evidence: computational
5. shikimate + 4-coumaroyl-CoA => 4-coumaroylshikimate + coenzyme A (EC 2.3.1.133; 2.3.1.133-RXN)
   enzyme: shikimate O-hydroxycinnamoyltransferase, encoded by AT5G42830.1, AT3G50270.1, AT5G67150.1, AT3G23840.1, AT5G07870.1, AT5G01210.1, AT3G50300.1, AT2G39980.1, AT5G57840.1, AT5G07850.1, AT5G23940.1, AT5G67160.1; evidence: computational
   enzyme: hydroxycinnamoyl-CoA: shikimate/quinate hydroxycinnamoyltransferase, encoded by AT5G48930.1; evidence: experimental, PMID 12381722, 15161961. Note: The gene of Arabidopsis (At5g48930) has been shown to encode the hydroxycinnamoyl-Coenzyme A shikimate/quinate hydroxycinnamoyltransferase (HCT) both synthesizing and catabolizing the hydroxycinnamoylesters (coumaroyl/caffeoyl shikimate and quinate) involved in the phenylpropanoid pathway [PMID 12381722]. The function of the Arabidopsis gene was characterized by the observed effects of HCT gene repression by RNA silencing. The resulting plants show a dwarf phenotype and sterility. The silencing of HCT leads to altered soluble phenylpropanoid production, lignin content and composition (increased H units versus S units) with a favored production of guaiacyl lignin. That could be demonstrated in silencing the corresponding gene in Nicotiana benthamiana since the dwarf phenotype and sterility of Arabidopsis did not allow to gather enough tissue for in-depth investigation of the lignin polymer [PMID 15161961].
   follows step 1
6. 4-coumaroylshikimate + NADPH + oxygen + H+ => 5-O-caffeoylshikimate + NADP+ + H2O (EC 1.14.13.36; RXN-2581)
   enzyme: p-coumaroyl shikimate/quinate 3'-hydroxylase, encoded by REF8 (AT2G40890.1); Km 4-coumaroylshikimate 7 µM; located in endoplasmic reticulum; evidence: experimental, PMID 11429408
   enzyme: 5-O-(4-coumaroyl)-D-quinate 3'-monooxygenase, encoded by AT5G09970.1; evidence: computational
7. 5-O-caffeoylshikimate + coenzyme A => trans-caffeoyl-CoA + shikimate (EC 2.3.1; RXN-2621)
   enzyme: hydroxycinnamoyl-CoA: shikimate/quinate hydroxycinnamoyltransferase, encoded by AT5G48930.1; evidence: experimental, PMID 12381722, 15161961. Note: The gene of Arabidopsis (At5g48930) has been shown to encode the hydroxycinnamoyl-Coenzyme A shikimate/quinate hydroxycinnamoyltransferase (HCT) both synthesizing and catabolizing the hydroxycinnamoylesters (coumaroyl/caffeoyl shikimate and quinate) involved in the phenylpropanoid pathway [PMID 12381722]. The function of the Arabidopsis gene was characterized by the observed effects of HCT gene repression by RNA silencing. The resulting plants show a dwarf phenotype and sterility. The silencing of HCT leads to altered soluble phenylpropanoid production, lignin content and composition (increased H units versus S units) with a favored production of guaiacyl lignin. That could be demonstrated in silencing the corresponding gene in Nicotiana benthamiana since the dwarf phenotype and sterility of Arabidopsis did not allow to gather enough tissue for in-depth investigation of the lignin polymer [PMID 15161961].
   enzyme: AT3G62300.2, encoded by AT3G62300.2; evidence: computational
8. S-adenosyl-L-methionine + trans-caffeoyl-CoA => H+ + feruloyl-CoA + S-adenosyl-L-homocysteine (EC 2.1.1.104; CAFFEOYL-COA-O-METHYLTRANSFERASE-RXN)
   enzyme: caffeoyl-CoA O-methyltransferase, encoded by AT3G62000.2, AT1G67980.1, AT3G61990.1; evidence: computational
   enzyme: caffeoyl-CoA O-methyltransferase, encoded by AT4G34050.1; evidence: experimental, PMID 18547395. Note: Arabidopsis plants accumulate scopoletin, predominantly in roots. The caffeoyl-CoA O-methyltransferase, CCoAOMT1 (At4G34050), is involved in producing the precursor feruloyl-CoA. The amount of scopoletin in CCoAOMT1 mutant plant roots was only 30% of the level in wild-type roots. In an in vitro assay of the recombinant CCoAOMT1, caffeoyl-CoA was shown a good substrate. In contrast, the enzyme activity with caffeic acid was only 5% of the activity with caffeoyl-CoA.
   enzyme: caffeoyl-CoA 3-O-methyltransferase, encoded by AT4G34050.3; evidence: computational
   enzyme: caffeoyl-CoA O-methyltransferase, encoded by AT1G67990.1; evidence: experimental, PMID 19077165
   enzyme: caffeoyl-CoA O-methyltransferase, encoded by AT4G26220.1; evidence: computational, experimental, PMID 23416302, 23644174
   follows step 4
9. H+ + feruloyl-CoA + NADPH => coniferaldehyde + NADP+ + coenzyme A (EC 1.2.1.44; RXN-1106)
   enzyme: cinnamoyl-CoA reductase, encoded by CCR2 (AT1G80820.1), AT2G33590.1, AT4G30470.1, AT2G23910.1; evidence: computational
   enzyme: cinnamoyl-CoA reductase, encoded by CCR1 (AT1G15950.1); evidence: experimental, PMID 11430991
10. H+ + coniferaldehyde + NADPH + oxygen => 5-hydroxy-coniferaldehyde + NADP+ + H2O (EC 1.14.13; RXN-1142)
   enzyme: coniferyl aldehyde 5-hydroxylase, encoded by FAH1 (AT4G36220.1); Km coniferaldehyde 1 µM; evidence: experimental, PMID 10468559
   enzyme: coniferyl aldehyde 5-hydroxylase, encoded by AT5G04330.1; evidence: computational
11. S-adenosyl-L-methionine + 5-hydroxy-coniferaldehyde => H+ + S-adenosyl-L-homocysteine + sinapaldehyde (EC 2.1.1.68; RXN-1143)
   enzyme: 5-hydroxy coniferaldehyde o-methyltransferase, encoded by OMT1 (AT5G54160.1); evidence: experimental, PMID 10468559
   enzyme: caffeate O-methyltransferase, encoded by OMT1 (AT5G54160.1); evidence: computational
12. sinapaldehyde + NADPH + H+ => sinapyl alcohol + NADP+ (EC 1.1.1.195; RXN-1125)
   enzyme: sinapyl alcohol dehydrogenase, encoded by AT1G72680.1; evidence: computational
   enzyme: cinnamyl-alcohol dehydrogenase, encoded by AT4G37980.1, AT2G21730.1, AT2G21890.1; evidence: computational, experimental, PMID 14745009
   enzyme: sinapyl alcohol dehydrogenase, encoded by AtCAD5 (AT4G34230.1); Km sinapaldehyde 20 µM; evidence: experimental, PMID 14745009
   enzyme: cinnamyl-alcohol dehydrogenase, encoded by AT4G37970.1; evidence: computational
   enzyme: cinnamyl-alcohol dehydrogenase, encoded by AT4G37990.1; evidence: computational, experimental, PMID 11038530
13. coniferaldehyde + NADPH + H+ => coniferyl alcohol + NADP+ (EC 1.1.1.195, 1.1.1.194; RXN-2602)
   enzyme: cinnamyl-alcohol dehydrogenase, encoded by AT4G37990.1; evidence: computational, experimental, PMID 11038530
   enzyme: cinnamyl-alcohol dehydrogenase, encoded by AT2G21730.1, AT4G37980.1, AT2G21890.1; evidence: computational, experimental, PMID 14745009
   enzyme: coniferyl alcohol dehydrogenase, encoded by AtCAD4 (AT3G19450.1); Km coniferaldehyde 65 µM; evidence: experimental, PMID 14745009
   enzyme: coniferyl alcohol dehydrogenase, encoded by AtCAD5 (AT4G34230.1); Km coniferaldehyde 35 µM; evidence: experimental, PMID 14745009
   enzyme: cinnamyl-alcohol dehydrogenase, encoded by AT4G39330.1; evidence: computational, experimental, PMID 16832689. Note: The cinnamyl alcohol dehydrogenase (AtCAD) multigene family in Arabidopsis is composed of nine genes, with AtCAD C and D being previously associated to the lignification process in Arabidopsis thaliana [PMID 15937231]. Eudes et al. showed that another CAD isoform, CAD 1, was present in elongating stems, flowers, and siliques, using Western-blot analysis. In addition, a GUS reporter gene fused to the CAD 1 promoter indicated that its expression was associated to the primary xylem, in accordance with a potential role in lignification. A small reduction of lignin content could be observed in elongating stems of Atcad 1 T-DNA knockout mutant. In turn, CAD 1 fused to the AtCAD D promoter, complemented partly this mutant as revealed by the partial restoration of conventional lignin units and by the decrease in the frequency of beta-O-4 linked p-OH cinnamaldehydes. Thus, CAD 1 could be also involved in lignification of elongating stems of Arabidopsis thaliana [PMID 16832689].
   follows step 9
14. 4-coumaroyl-CoA + NADPH + H+ => 4-coumaraldehyde + NADP+ + coenzyme A (EC 1.2.1.44; RXN-1101)
   enzyme: cinnamoyl-CoA reductase, encoded by CCR1 (AT1G15950.1); evidence: experimental, PMID 16122934
   enzyme: cinnamoyl-CoA reductase, encoded by CCR2 (AT1G80820.1); evidence: computational
   follows step 1
15. 4-coumaraldehyde + NADPH + H+ => 4-coumaryl alcohol + NADP+ (EC 1.1.1.195; RXN-1102)
   enzyme: coumaryl alcohol dehydrogenase, encoded by AtCAD4 (AT3G19450.1); Km 4-coumaraldehyde 47 µM; evidence: experimental, PMID 14745009
   enzyme: cinnamyl-alcohol dehydrogenase, encoded by AT4G37980.1, AT2G21730.1, AT2G21890.1; evidence: computational, experimental, PMID 14745009
   enzyme: cinnamyl-alcohol dehydrogenase, encoded by AT4G37990.1; evidence: computational, experimental, PMID 11038530
   enzyme: coumaryl alcohol dehydrogenase, encoded by AtCAD5 (AT4G34230.1); Km 4-coumaraldehyde 13 µM; evidence: experimental, PMID 14745009
   enzyme: coumaryl alcohol dehydrogenase, encoded by AT1G72680.1; evidence: computational

Genes (52): AT1G21530, 4CL2, AT1G75960, AT1G76290, AAE2, 4CL3, AT2G17650, AT5G16340, 4CL1, AAE5, 4CL5, AT1G21540, AT2G39980, HCT, AT5G01210, AT5G07870, AT5G07850, CYP78A7, CYP98A3, AT4G13840, AT5G42830, AT3G50270, AT5G67150, AT3G23840, AT3G50300, AT5G57840, PEL3, EPS1, DUF7, AT3G62000, CCoAOMT1, CCOAMT, OMTF3, TSM1, AT4G26220, CCR2, CRL1, CCR1, AT4G30470, AT2G23910, FAH1, CYP84A4, OMT1, CAD1, ELI3-1, CAD5, CAD6, CAD2, CAD3, ELI3-2, ATCAD4, CAD9

Identifier: PWY-361
Synonyms: monolignol biosynthesis; monolignols biosynthesis; lignin biosynthesis
Pathway class: Lignin Biosynthesis; Secondary Cell Wall
Linked pathways: NADPH -> NADP+ + (S)-malate => NADPH + CO2 + pyruvate; sinapaldehyde -> ferulate and sinapate biosynthesis; coniferaldehyde -> monolignol glucosides biosynthesis -> ferulate and sinapate biosynthesis; 4-coumarate -> phenylpropanoid biosynthesis, initial reactions
Evidence: experimental
References: PMID 14503002, 11960740

Summary:
Lignin is a three dimensional polymer of phenylpropanoid alcohols (monolignols). Lignin is always associated with cell wall cellulose and hemicellulose, and provides mechanical rigidity to plant-supporting and plant-conducting tissues. There are three monolignols, p-coumaryl alcohol, coniferyl alcohol, and sinapyl alcohol. The relative amounts of these monolignols found in lignin show plant specificity. Gymnosperm lignins contain mainly coniferyl alcohol, angiosperm lignins contain both coniferyl alcohol and sinapyl alcohol, whereas all three types of monolignols are found within lignins of grasses. The transport of monolignols to the cell wall and their lignification to lignin is poorly understood. These events possibly involve glucosylation. Lignification is possibly catalyzed by peroxidase. In the past decade, the lignin biosynthesis pathway has been redrawn several times based on new genetic and biochemical evidences. The pathway depicted here only illustrates the major routes to lignin monomers.
